Organism: Mus musculus
Source: PhosphoSitePlus regulatory sites

Modified sites with a known effect (1):
- S216 phosphorylation: LIRNKFGsADNIAHL | domain Tmemb_cc2 | process: carcinogenesis, induced; cell motility, induced | PMID 33742122

Protein: Tmcc3 (transmembrane and coiled coil domains 3)
Protein type: Membrane protein, integral; Membrane protein, multi-pass
UniProt: Q8R310
